Organism: Homo sapiens
Assembly: Heterotetramer

Components:
1. PSEN2 processed chain (Presenilin-2, UniProt P49810-PRO_0000025603), 1 copy
2. PSEN2 processed chain (Presenilin-2, UniProt P49810-PRO_0000025604), 1 copy
3. NCSTN (Nicastrin, UniProt Q92542), 1 copy
4. APH1A (Gamma-secretase subunit APH-1A, UniProt Q96BI3), 1 copy
5. PSENEN (Gamma-secretase subunit PEN-2, UniProt Q9NZ42), 1 copy

Disease: Early-onset autosomal dominant Alzheimer disease [MONDO:0015140]: Mutations in PSEN1 have established a role for this complex in a familial early-onset form of Alzheimer disease.
EC: 3.4.23
Evidence: biological system reconstruction evidence based on paralogy evidence used in manual assertion (ECO:0005546)
References: PMID 26280335, PMID 15274632, PMID 10206645

Complex: Gamma-secretase complex, APH1A-PSEN2 variant
Complex Portal accession: CPX-4231

Integral membrane aspartyl protease which performs the intramembrane cleavage of integral membrane proteins such as Notch receptors, clearing the anchors of type-I membrane proteins left in the membrane after shedding of their ectodomain. Cleaves proteins consisting of a single hydrophobic transmembrane helix and with a remaining ectodomain of limited length. Responsible for generating the carboxyl terminus of the amyloid beta-protein (Abeta) from the amyloid protein precursor, APP (P05067).

Properties: Consists of a transmembrane horseshoe-shaped structure with PSEN2 and APH1A located at the centre. The heavily glycosylated ectodomain of NCSTN constitutes the bulk of the extracellular region of the complex. This directly interacts with two ends of the horseshoe and is thought to play a role in substrate recognition. APH1A has been proposed to play a scaffolding role. PSENEN is essential for proteolytic activity of the mature complex, and facilitates auto-proteolysis of PSEN2 in a long cytosolic loop between its sixth and seventh transmembrane helix. Four variants of this complex exist, with the APH1A-PSEN1 variant (CPX-2176) being the most abundant. There is some evidence for substrate specificity between the variants.

Gene Ontology: aspartic endopeptidase activity, intramembrane cleaving (GO:0042500); membrane protein intracellular domain proteolysis (GO:0031293); amyloid precursor protein catabolic process (GO:0042987); Notch receptor processing (GO:0007220); gamma-secretase complex (GO:0070765); plasma membrane (GO:0005886); Golgi membrane (GO:0000139); endoplasmic reticulum membrane (GO:0005789)